Genetic models for ptp-2 signaling during (A) oogenesis and (B) vulval development
The Caenorhabditis elegans SH2 domain-containing protein tyrosine phosphatase PTP-2 participates in signal transduction during oogenesis  and vulval development. Michael J. Gutch, et al. Genes Dev. 1998 Feb 15;12(4):571-585. PMC316535, F6

Genetic models for ptp-2 signaling during (A) oogenesis and (B) vulval development. C. elegans genes are in italics, and their mammalian homologs are listed to the right. During oogenesis, PTP-2 likely functions to regulate positively signaling downstream from a yet uncharacterized PTK or R-PTK. PTP-2 may lead directly to the activation of the Ras, MEK, and MAPK cascade, or to the activation of an uncharacterized signaling pathway that is required for proper oogenesis. During vulval development, PTP-2 appears to be acting as a positive regulator of LET-23 signaling, functioning downstream of or in parallel to LET-60 Ras, and in a pathway that cooperates with SEM-5. All genes known to participate in the regulation of vulval induction are not shown, and this model does not intend to imply that ptp-2 does not interact with these genes, but rather that such putative relationships are yet to be defined.

Text mining of the figure suggests these Homo sapiens genes: EGF, EGFR, GRB2
